Organism: Oryza sativa

Steps in order:

1. ent-copalyl diphosphate synthase
Inputs: geranylgeranyl diphosphate
Outputs: ent-copalyl diphosphate
Location: plastid stroma
Catalysed by: Ent-copalyl diphosphate synthase [chloroplast], ent-copalyl diphosphate synthase activity (EC 5.5.1.13)
Geranylgeranyl diphosphate is converted into ent-copalyl diphosphate by enzymatic ativity of ent-copalyl diphosphate synthase.
Where:
  geranylgeranyl diphosphate = 2-trans,6-trans,10-trans-geranylgeranyl diphosphate
  ent-copalyl diphosphate = 5beta,9alpha,10alpha-labda-8(20),13-dien-15-yl diphosphate
  Ent-copalyl diphosphate synthase = any of ent-kaurene synthase A (Os09g0319800), ent-kaurene synthase (CPS1)
References, PMID: 16861806, 15075394
Followed by: step 2

2. Ent-kaurene synthase
Inputs: ent-copalyl diphosphate [plastid stroma]
Outputs: PPi [chloroplast] + ent-kaur-16-ene [plastid stroma]
Catalysed by: Ent-kaurene synthase [chloroplast], ent-kaurene synthase activity (EC 4.2.3.19)
Ent-copalyl diphosphate is converted into ent-kaur-16-ene by enzymatic activity of ent-kaurene synthase.
Where:
  ent-kaur-16-ene = ent-kaurene
  Ent-kaurene synthase = any of ent-kaurene synthase (KS1), ent-kaurene synthase (KSL2)
References, PMID: 16861806, 15075394
Followed by: step 3

3. Transport to cytosol
Inputs: ent-kaur-16-ene [plastid stroma]
Outputs: ent-kaur-16-ene [cytosol]
Leads on, in another pathway, to: Ent-kaurene oxidase

Participating genes (4): CPS1, KS1, KSL2, Os09g0319800

These steps make up the pathway: Ent-kaurene biosynthesis
Plant Reactome R-OSA-1119348; GO: ent-kaurene biosynthetic process (GO:0033332)

Part of: Secondary metabolism

Biosynthesis of ent-kaurene is the first committed step in the biosynthesis of gibberellins, which occurs in the plastids.
Data source: RiceCyc